Pathway: ergot alkaloid biosynthesis
Organism: Epichloe typhina x Neotyphodium lolii (Neotyphodium sp. (strain Lp1))

Class: Alkaloid biosynthesis

Member: Tryptophan dimethylallyltransferase, gene dmaW, UniProt Q6X2E3, EC 2.5.1.34
  dimethylallyl diphosphate + L-tryptophan = 4-(3-methylbut-2-enyl)-L-tryptophan + diphosphate [RHEA:14173]
